Text mining of the figure suggests these Homo sapiens genes: SMS, SRM, MAT2A, AMD1, HLA-DRB1, BHMT, GNMT, AHCY, CBS
Text mining of the figure suggests these Mus musculus genes: Sms, Srm, Mat2a, Amd1, Bhmt, Gnmt, Ahcy, Cbs, hs

Caption: Methionine metabolism. Methionine cycle pathway: Methionine is catabolized by methionine adenosyltransferase 2A (MAT2A), producing the methyl donor S-adenosyl-methionine (SAM). Methyltransferases (MTs), including glycine N-methyltransferase (Gnmt), use SAM as a methyl source, thereby producing S-adenosyl-homocysteine (SAH). SAH is then converted by SAH hydrolase (SAHH, also known as adenosylhomocysteinase, AHCY) to homocysteine. Homocysteine can then either contribute to the transsulfuration pathway for glutathione synthesis or be converted back to methionine by methionine synthase (MS) or betaine homocysteine methyltransferase (BHMT), thus completing the methionine cycle. Salvage pathway and polyamine biosynthesis: Methionine contributes to polyamine biosynthesis by serving as a source of SAM. SAM is decarboxylated by SAM decarboxylase 1 (AMD1) to decarboxylated SAM (dcSAM), which acts as an aminopropyl group donor. Arginine is converted by arginase (ARG) to ornithine and is decarboxylated by ornithine decarboxylase (ODC) to produce putrescine. Putrescine is converted to spermidine and spermine through spermidine synthase (SRM) and spermine synthase (SMS), which both use dcSAM as an aminopropyl donor. On the other hand, dcSAM is converted to MTA after the donation of an aminopropyl group for polyamine synthesis, and MTA is converted by multiple enzymatic steps to methionine. Transsulfuration pathway: Homocysteine produced through the methionine cycle is metabolized in the transsulfuration pathway to generate cysteine. CBS synthesizes cystathionine by the condensation of homocysteine and serine. Thereafter, cystathionine is hydrolyzed by cystathionine-γ-lyase (CGL) to generate cysteine, and cysteine is further utilized in glutathione (GSH) and taurine synthesis. In addition, homocysteine is catalyzed by CGL, producing homoserine and H2S, and both CGL and CBS catalyze the H2S production from cysteine and the production of pyruvate and serine, respectively.
Paper: Effect of Methionine Restriction on Aging: Its Relationship to Oxidative Stress. Munehiro Kitada, et al. Biomedicines. 2021 Feb;9(2):130. PMC7911310, F1
Pathway figure: Methionine metabolism
